PIK3C3+PIK3R4
Organism: Homo sapiens
Identifier: complex of Q8NEB9_Q99570

Regulation collected from pathway and interaction resources:
1. Signalling regulators without a cited paper, each activates PIK3C3+PIK3R4: RAB5A, RAB5B, RAB5C [KEGG-MEDICUS]

Intercellular roles and location: intracellular, receptor